Drug: Fentanyl citrate (JP19/USP)
KEGG drug D01399
Also called: Abstral (TN); Fentora (TN); Lazanda (TN); Oralet (TN)

Properties:
* Formula: C22H28N2O. C6H8O7
* Exact mass: 528.2472
* Mol weight: 528.59

Efficacy:
* Analgesic (narcotic), Opioid receptor agonist

Targets:
* OPRM1

Pathways of the targets:
* Neuroactive ligand-receptor interaction (hsa04080)

Metabolism:
* Enzyme: CYP3A4

Class:
* Neuropsychiatric agent
* DG02030  Anesthetics
* DG02027  General anesthetics
* DG02026  Opioid anesthetics
* DG01564  Opioid receptor agonist
* DG01563  mu-Opioid receptor agonist
* Analgesic
* DG01984  Opioid analgesics
* Metabolizing enzyme substrate
* DG01633  CYP3A/CYP3A4 substrate
* DG02913  CYP3A4 substrate

Classification:
* Anatomical Therapeutic Chemical (ATC) classification > N NERVOUS SYSTEM > N01 ANESTHETICS > N01A ANESTHETICS, GENERAL > N01AH Opioid anesthetics > N01AH01 Fentanyl
* Anatomical Therapeutic Chemical (ATC) classification > N NERVOUS SYSTEM > N02 ANALGESICS > N02A OPIOIDS > N02AB Phenylpiperidine derivatives > N02AB03 Fentanyl
* USP drug classification > Analgesics > Opioid Analgesics, Long-acting > Fentanyl
* USP drug classification > Analgesics > Opioid Analgesics, Short-acting > Fentanyl
* Therapeutic category of drugs in Japan > 8  Narcotics > 82  Non-alkaloidal narcotics > 821  Synthetic narcotics > 8219  Others
* Drug groups > Neuropsychiatric agent > DG02030  Anesthetics > DG02027  General anesthetics > DG02026  Opioid anesthetics > DG00791  Fentanyl
* Drug groups > Neuropsychiatric agent > DG01564  Opioid receptor agonist > DG01563  mu-Opioid receptor agonist > DG00791  Fentanyl
* Drug groups > Analgesic > DG01984  Opioid analgesics > DG00791  Fentanyl
* Drug groups > Metabolizing enzyme substrate > DG01633  CYP3A/CYP3A4 substrate > DG02913  CYP3A4 substrate > DG00791  Fentanyl
* Target-based classification of drugs > G Protein-coupled receptors > Rhodopsin family > Opioid > OPRM1
* Drugs listed in the Japanese Pharmacopoeia > Chemicals
* New drug approvals in Europe [br08329.html] > European public assessment reports (EPAR) authorised medicine
* Drug metabolizing enzymes and transporters [br08309.html] > Drug metabolizing enzymes

Comment:
* Phenylpiperidine derivative
* Therapeutic category: 8219
* ATC code: N01AH01 N02AB03
* Chemical structure group: DG00791
* Product (DG00791): D00320<JP/US> D01399<JP/US>

Cross-references:
* CAS: 990-73-8
* PubChem: 7848462
* ChEBI: 31602
* LigandBox: D01399
* J-GLOBAL: J281.187A
